# D-sedoheptulose 7-phosphate isomerase
KEGG ortholog K03271
Symbol: gmhA, lpcA
EC: 5.3.1.28

Reactions catalysed
- Sedoheptulose 7-phosphate <=> D-glycero-beta-D-manno-Heptose 7-phosphate (R05645)
- Sedoheptulose 7-phosphate <=> D-glycero-D-manno-Heptose 7-phosphate (R09768)
- Sedoheptulose 7-phosphate <=> D-glycero-alpha-D-manno-Heptose 7-phosphate (R09769)

Pathways
- O-Antigen nucleotide sugar biosynthesis (map00541)
- Metabolic pathways (map01100)
- Biosynthesis of nucleotide sugars (map01250)

Modules
- ADP-LDmanHep biosynthesis, sedoheptulose-7P => ADP-LDmanHep (M00064)
- GDP-DDmanHep biosynthesis, sedoheptulose-7P => GDP-DDmanHep (M01028)

Functional classification
- KEGG Orthology (KO) > Brite Hierarchies > Protein families: metabolism > Lipopolysaccharide biosynthesis proteins
- Enzymes > 5. Isomerases > 5.3  Intramolecular oxidoreductases > 5.3.1  Interconverting aldoses and ketoses, and related compounds > 5.3.1.28  D-sedoheptulose-7-phosphate isomerase
- Lipopolysaccharide biosynthesis proteins > Core region

Genes in model organisms
- Escherichia coli K-12 MG1655: gmhA
- Mycobacterium tuberculosis H37Rv: gmhA
- Pseudomonas aeruginosa PAO1: PA4425
- Synechocystis sp. PCC 6803: gmhA

Cross-references
- COG: COG0279
- GO: 0008968

References
- Kneidinger B et al. Biosynthesis pathway of ADP-L-glycero-beta-D-manno-heptose in Escherichia coli. J Bacteriol 184:363-9 (2002) doi:10.1128/JB.184.2.363-369.2002
